A logical model

- CHUK_IKBKB: symbol IKBKB; levels 0-1. HGNC:5960 HGNC:1974  Reviews: Isakov, Annual Reviews. Immunology, 2002 (doi:10.1146/annurev.immunol.20.120701.074321): PKC theta in TCR/CD28 signaling.  Schulze-Luehrmann, Immunity, 2006 (doi:10.1016/j.immuni.2006.10.010): TCR signaling to NFkB.  Smith-Garvin, Annual Review of Immunology, 2009 (doi:10.1146/annurev.immunol.021908.132706): TCR signaling and activation.  Riha, Self/nonself, 2010 (doi:10.4161/self.1.3.12968): CD28 co-signaling. Indirect.  Blonska, Cell Research, 2011 (doi:10.1038/cr.2010.182):  NFkB activation by CARMA.  Lupino, The Journal Immunology, 2012 (doi:10.4049/jimmunol.1
- NEMO: symbol IKBKG; levels 0-1. HGNC:5961  Reviews: Schulze-Luehrmann, Immunity, 2006 (doi:10.1016/j.immuni.2006.10.010): TCR signaling to NFkB.  Smith-Garvin, Annual Review of Immunology, 2009 (doi:10.1146/annurev.immunol.021908.132706): TCR signaling and activation.  Riha, Self/nonself, 2010 (doi:10.4161/self.1.3.12968): CD28 co-signaling.  Blonska, Cell Research, 2011 (doi:10.1038/cr.2010.182):  NFkB activation by CARMA.  Kannan, The International Journal of Biochemistry and Cell Biology, 2012 (doi:10.1016/j.biocel.2012.08.023): TCR signaling review.
- IP3: levels 0-1. Reviews: Kim, Experimental and Molecular Medicine, 2000 (doi:10.1038/emm.2000.18): PLCg mechanism of action.  Smith-Garvin, Annual Review of Immunology, 2009 (doi:10.1146/annurev.immunol.021908.132706): TCR signaling and activation.  Bartelt, Wiley interdisciplinary reviews. Systems biology and medicine, 2013 (doi:10.1002/wsbm.1194): LAT integrate signals from TCR.
- LYK: symbol ITK; levels 0-1. HGNC:6171  Reviews: Schaeffer, Current Opinion In Immunology, 2000 (doi:10.1016/S0952-7915(00)00088-1): Lck phosphorylates Itk and Rlk, and they phosphorylate and activates PLCg. Itk requires PIP3. ZAP70 indirectly mediates Itk phosphorylation. Rlk phosphorylates SLP76.  Kane, Current Opinion in Immunology, 2000 (doi:10.1016/S0952-7915(00)00083-2): TCR signaling review.  August, International Journal of Biochemistry, 2002 (doi:10.1016/S1357-2725(02)00068-7): Lck phosphorylates and activates ZAP70, Itk and Rlk. Zap70 phosphorylates LAT and SLP76. Itk and Rlk phosphorylate PLCg.  Okkenhaug, Bioc
- Malt1: levels 0-1. Reviews: Schulze-Luehrmann, Immunity, 2006 (doi:10.1016/j.immuni.2006.10.010): TCR signaling to NFkB.  Smith-Garvin, Annual Review of Immunology, 2009 (doi:10.1146/annurev.immunol.021908.132706): TCR signaling and activation.  Riha, Self/nonself, 2010 (doi:10.4161/self.1.3.12968): CD28 co-signaling.  Blonska, Cell Research, 2011 (doi:10.1038/cr.2010.182):  NFkB activation by CARMA.  Papers:
- MAP2K1/2 or MEK1/2: symbol MAP2K1; levels 0-1. HGNC:6840 HGNC:6842   Reviews: Dong, Annual Review of Immunology, 2002 (doi:10.1146/annurev.immunol.20.091301.131133): MAP kinases in immune response.  Smith-Garvin, Annual Review of Immunology, 2009 (doi:10.1146/annurev.immunol.021908.132706): TCR signaling and activation.  Meng, Protein and Cell, 2011 (doi:10.1007/s13238-011-1113-3):Review of cJun.  Papers: Appleman, Journal of Immunology, 2002, (doi:10.4049/jimmunol.168.6.2729): CD28 and TCR signals mediate PI3K activation and Cell Cycle progression. - In human primary T cells.  Charvet, The Journal of Biological Chemistry, 2002 (doi:10.107
- MEKK1: symbol MAP3K1; levels 0-1. HGNC:6848  Reviews: Symons, TRENDs in Immunology, 2006 (10.1016/j.it.2005.11.007): MLK3 promotes JNK activation in Jurka T cells.  Chuang, Advances in Immunology, 2015 (doi:10.1016/bs.ai.2015.09.006): MAP4Ks in Immunity.
- JNKK1 or MEK4 or MKK4: symbol MAP2K4; levels 0-1. HGNC:6844  Reviews: Dong, Annual Review of Immunology, 2002 (doi:10.1146/annurev.immunol.20.091301.131133): MAP kinases in immune response.  Cuenda, The International Journal of Biochemistry and Cell Biology, 2002 (PMID:10785355): MKK4 activates JNK.  Symons, TRENDs in Immunology, 2006 (10.1016/j.it.2005.11.007): MLK3 promotes JNK activation in Jurka T cells.  Meng, Protein and Cell, 2011 (doi:10.1007/s13238-011-1113-3):Review of cJun.  Chuang, Advances in Immunology, 2015 (doi:10.1016/bs.ai.2015.09.006): MAP4Ks in Immunity.
- MEKK11 or MLK3: symbol MAP3K11; levels 0-1. HGNC:6850  Reviews: Symons, TRENDs in Immunology, 2006 (10.1016/j.it.2005.11.007): MLK3 promotes JNK activation in Jurka T cells.  Chuang, Advances in Immunology, 2015 (doi:10.1016/bs.ai.2015.09.006): MAP4Ks in Immunity.
- PDK1: symbol PDPK1; levels 0-1. HGNC:8816  Reviews: Vanhaesebroeck, the Biochemical Journal, 2000 (doi:10.1042/0264-6021:3460561): PI3K, PDK, and Akt activation.  Bauer, Molecular Immunology, 2002 (doi:10.1016/S0161-5890(02)00011-1): PKC and Akt are partners in TCR/CD28 signaling.  Schulze-Luehrmann, Immunity, 2006 (doi:10.1016/j.immuni.2006.10.010): TCR signaling to NFkB.  Saibil, Current Opinion in Immunology, 2007 (doi:10.1016/j.coi.2007.08.005): Anergy and Cell Cycle.  Buckler, Immunological Reviews, 2008 (doi:10.1111/j.1600-065X.2008.00650.x): Regulation of T cell responses by PTEN.  Takada, Nature Reviews. Immunology,
- p85a: symbol PIK3R1; levels 0-1. HGNC:8979  Reviews: Samstag, Advances in Enzime Regulation, 2005 (doi:10.1016/j.advenzreg.2005.02.005): PI3K activation by TCR and CD28.  Schulze-Luehrmann, Immunity, 2006 (doi:10.1016/j.immuni.2006.10.010): TCR signaling to NFkB.  Riha, Self/nonself, 2010 (doi:10.4161/self.1.3.12968): CD28 co-signaling.  Kannan, The International Journal of Biochemistry and Cell Biology, 2012 (doi:10.1016/j.biocel.2012.08.023): TCR signaling review.  Isakov, Frontiers In Immunology, 2012 (doi:10.3389/fimmu.2012.00273): Signals from CD28 to PKC theta.  Gamper, Frontiers in Immunology, 2012 (10.3389/fimmu.2012.
- Phosphatidylinositol 3-phosphate: symbol PIP3; levels 0-1. Reviews: Vanhaesebroeck, the Biochemical Journal, 2000 (doi:10.1042/0264-6021:3460561): PI3K, PDK, and Akt activation.  Okkenhaug, Biochemical Society Transactions, 2004: PI3K role in T cell activation.  Schulze-Luehrmann, Immunity, 2006 (doi:10.1016/j.immuni.2006.10.010): TCR signaling to NFkB.  Gloire, Biochemical Society Transactions, 2007 (doi: 10.1042/BST035027710.1042/BST0350277): Review on SHIP-1.  Buckler, Immunological Reviews, 2008 (doi:10.1111/j.1600-065X.2008.00650.x): Regulation of T cell responses by PTEN.  Takada, Nature Reviews. Immunology, 2009 (doi:10.1038/nri2657): T cell ho
- Akt1/2: symbol Akt; levels 0-1. HGNC:391 HGNC:392  Reviews: Vanhaesebroeck, the Biochemical Journal, 2000 (doi:10.1042/0264-6021:3460561): PI3K, PDK, and Akt activation.  Bauer, Molecular Immunology, 2002 (doi:10.1016/S0161-5890(02)00011-1): PKC and Akt are partners in TCR/CD28 signaling.  Isakov, Annual Reviews. Immunology, 2002 (doi:10.1146/annurev.immunol.20.120701.074321): PKC theta in TCR/CD28 signaling.  Schulze-Luehrmann, Immunity, 2006 (doi:10.1016/j.immuni.2006.10.010): TCR signaling to NFkB.  Saibil, Current Opinion in Immunology, 2007 (doi:10.1016/j.coi.2007.08.005): Anergy and Cell Cycle.  Takada, Nature Reviews.
- PLC gamma 1: symbol PLCg; levels 0-1. HGNC:9065  Reviews: Kim, Experimental and Molecular Medicine, 2000 (doi:10.1038/emm.2000.18): PLCg mechanism of action.  Schaeffer, Current Opinion In Immunology, 2000 (doi:10.1016/S0952-7915(00)00088-1): Lck phosphorylates Itk and Rlk, and they phosphorylate and activates PLCg. Itk requires PIP3. ZAP70 indirectly mediates Itk phosphorylation. Rlk phosphorylates SLP76.  Leo, Current Opinion In Immunology, 2002 (doi:10.1172/JCI200214942): LCP2(SLP76) is recruited to LAT through GADS(GRAP2), where it is phosphorylated.  August, The Journal Of Biochemistry And Celullar Biology, 2002 (doi:10.1016/
- Cyc1: levels 0-1. HGNC:2579  Papers: Gotschel, Experimental Cell Research, 2008 (doi:10.1016/j.yexcr.2007.12.015):GSK3b regulates inhibitoon  b-Catenin, AP-1 and CREB. - In mouse hepatocytes.
- FKHR: symbol Foxo1; levels 0-1. HGNC:3819  Reviews: Vanhaesebroeck, the Biochemical Journal, 2000 (doi:10.1042/0264-6021:3460561): PI3K, PDK, and Akt activation.  Bauer, Molecular Immunology, 2002 (doi:10.1016/S0161-5890(02)00011-1): PKC and Akt are partners in TCR/CD28 signaling.  Takada, Nature Reviews. Immunology, 2009 (doi:10.1038/nri2657): T cell homeostasis.  Hemmings, Cold Spring Harbor Perspectives in Biology, 2012 (doi:10.1101/cshperspect.a011189): PI3K pathway.  Newton, Frontiers in Immunology, 2012 (doi:10.3389/fimmu.2012.00151): PTEN in T cells.  Gamper, Frontiers in Immunology, 2012 (doi:10.3389/fimmu.2012.00312
- P27K: symbol CDKN1B; levels 0-1. HGNC:1785  Reviews: Vanhaesebroeck, the Biochemical Journal, 2000 (doi:10.1042/0264-6021:3460561): PI3K, PDK, and Akt activation.  Bauer, Molecular Immunology, 2002 (doi:10.1016/S0161-5890(02)00011-1): PKC and Akt are partners in TCR/CD28 signaling.  Saibil, Current Opinion in Immunology, 2007 (doi:10.1016/j.coi.2007.08.005): Anergy and Cell Cycle.  Takada, Nature Reviews. Immunology, 2009 (doi:10.1038/nri2657): T cell homeostasis.  Hemmings, Cold Spring Harbor Perspectives in Biology, 2012 (doi:10.1101/cshperspect.a011189): PI3K pathway.  Newton, Frontiers in Immunology, 2012 (doi:10.3389/fim
- P21C: symbol CDKN1A; levels 0-1. HGNC:1784  Reviews: Hemmings, Cold Spring Harbor Perspectives in Biology, 2012 (doi:10.1101/cshperspect.a011189): PI3K pathway.  Papers: Ouyang, Nature, 2012 (doi:10.1038/nature11581): Foxo1-dependent transcriptional programs. - Mouse  mutant T reg cells.
- BCL2L1: symbol Bclxl; levels 0-1. HGNC:992  Reviews: Vanhaesebroeck, the Biochemical Journal, 2000 (doi:10.1042/0264-6021:3460561): PI3K, PDK, and Akt activation.  Bauer, Molecular Immunology, 2002 (doi:10.1016/S0161-5890(02)00011-1): PKC and Akt are partners in TCR/CD28 signaling.  Isakov, Annual Reviews. Immunology, 2002 (doi:10.1146/annurev.immunol.20.120701.074321): Akt inhibits BAD and apoptosis.  Okkenhaug, Biochemical Society Transactions, 2004 (doi:10.1042/): PI3K role in T cell activation.  Takada, Nature Reviews. Immunology, 2009 (doi:10.1038/nri2657): T cell homeostasis.  Riha, Self/nonself, 2010 (doi:10.4161/self.1
- Rheb2: symbol RHEBL1; levels 0-1. HGNC:21166  Gamper, Frontiers in Immunology, 2012 (10.3389/fimmu.2012.00312): PI3K, mTOR-dependent and -independent pathways.  Okkenhaug, Annual Reviews. Immunology, 2013 (doi:10.1146/annurev-immunol-032712-095946): Signaling by PI3K. Indirect.
- RNF56: symbol CBLB; levels 0-1. HGNC:1542  Reviews: Thien, Biochemical Journal, 2005 (doi:10.1042/BJ20050892): CCBL and CBLB regulation.  Schmitz, Science Signaling, 2009 (doi:10.1126/scisignal.276pe38): CBLB in T cells.  Papers: Fang, Nature Immunology, 2001 (doi:10.1038/ni0901-870): CBLB inhibits p85. - In Jurkat T cells and mouse (C57BL/6) primary T cells.  Naramura, Nature Immunology, 2002 (doi:10.1038/ni855): CBLB sets a threshold for TCR mediated signaling. - In murine primary CD4 T cells.  Qiao, Molecular and Cellular Biology, 2008 (doi:10.1128/MCB.01505-07): CBLB regulation of NFkB activation. - In murine T cells.
- Activated CCBL: symbol CCBLp; levels 0-1. HGNC:1541  Reviews: Kane, Current Opinion in Immunology, 2000 (doi:10.1016/S0952-7915(00)00083-2): TCR signaling review.  Duan, Immunity, 2004 (doi:10.1016/j.immuni.2004.06.012): CBL role in downregulation of signaling receptors.  Thien, Biochemical Journal, 2005 (doi:10.1042/BJ20050892): CBL is activated by Fyn, it is recruited to the Signalosome after TCR engegment. It downregulates Z chain and Zap70 activity.  Kannan, The International Journal of Biochemistry and Cell Biology, 2012 (doi:10.1016/j.biocel.2012.08.023): TCR signaling review.  Bartelt, Wiley interdisciplinary reviews. Systems b
- CBL: symbol CCBL; levels 0-1. HGNC:1541  Reviews: Kane, Current Opinion in Immunology, 2000 (doi:10.1016/S0952-7915(00)00083-2): TCR signaling review.  Thien, Biochemical Journal, 2005 (10.1042/BJ20050892): CBL is activated by Fyn, it is recruited to the Signalosome after TCR engegment. It downregulates Z chain and Zap70 activity.  Bartelt, Wiley interdisciplinary reviews. Systems biology and medicine, 2013 (10.1002/wsbm.1194): LAT integrate signals from TCR.  Papers: Naramura, Nature Immunology, 2002 (10.1038/ni855): CCBL induces ligand-induced TCR downmodulation.. - In murine primary CD4 T cells.  Thien, The EMBO Journal
- G25K: symbol CDC42; levels 0-1. HGNC:1736  Reviews: Tybulewicz, Current Opinion in Immunology, 2005 (doi:10.1016/j.coi.2005.04.003): Review on VAV proteins.   Smith-Garvin, Annual Review of Immunology, 2009 (doi:10.1146/annurev.immunol.021908.132706): TCR signaling and activation.  Bartelt, Wiley interdisciplinary reviews. Systems biology and medicine, 2013 (doi:10.1002/wsbm.1194): LAT integrate signals from TCR.  Matalon, Immunological Reviews, 2013 (doi:10.1111/imr.12112): Actin remodeling  Papers: Kim, Nature, 2000 (doi:10.1038/35004513): Regulations of WASp activation. - Purified recombinant proteins.  Cannon, Immunity,
- TEP1: symbol PTEN; levels 0-1. HGNC:9588  Reviews: Harris, The Journal of Biological Chemistry (doi:10.1074/jbc.R700044200):Phosphoinositide Lipid Phosphatases.  Buckler, Immunological Reviews, 2008 (doi:10.1111/j.1600-065X.2008.00650.x): Review on PTEN    Hemmings, Cold Spring Harbor Perspectives in Biology, 2012 (doi:10.1101/cshperspect.a011189): PI3K pathway.  Newton, Frontiers in Immunology, 2012 (doi:10.3389/fimmu.2012.00151): PTEN in T cells.  Papers: Buckler, Journal of Immunology, 2006, (doi:10.4049/jimmunol.177.7.4262): PTEN imposes a requirement of CD28 costimulation for the induction of the PI3K pathway. - In mur
- SHIP1: symbol INPP5D; levels 0-1. HGNC:6079  Reviews: Gloire, Biochemical Society Transactions, 2007 (doi: 10.1042/BST035027710.1042/BST0350277): Review on SHIP-1.  Harris, The Journal of Biological Chemistry (doi:10.1074/jbc.R700044200):Phosphoinositide Lipid Phosphatases.  Parry, Biochimica et Biophysica Acta, 2010 (10.1016/j.bbapap.2009.09.019): Review on SHIP-1.  Balla, Physiological Reviews, 2013 (doi:10.1152/physrev.00028.2012): Phosphoinositides regulation.  Srivastava, Frontiers in Immunology, 2013 (doi:10.3389/fimmu.2013.00288): Phosphoinositides regulation.
- Shp-1: symbol PTPN6; levels 0-1. Reviews: Pao, Annual Reviews Immunology, 2007 (doi: 10.1146/annurev.immunol.23.021704.115647): ERK phosphorylate Lck in S59, preventing PTPN6 recruitment and Lck inactivation.  Huse, Journal Of Cell Science, 2009 (doi:10.1242/jcs.042762): Shp1 dephosphorylate Lck.  Hebeisen, Journal of Clinical Investigation, 2013: ERK phosphorylates Lck and prevents its association with PTPN6 (SHP1).  Papers: Stefanova, Nature Immunology, 2003 (doi:10.1038/ni895): ERK phosphorylates LCK and prevents PTPN6 (SHP1)-mediated LCK inhibition. - In mouse T cells, 5C.C7 T cells, and 293T cells.
- SHP2: symbol PTPN11; levels 0-1. HGNC:9644  Reviews: Saito, Immunological Reviews, 2003 (PMID:12670402): Negatve feedback of T cell activation.  Pao, Annual Reviews Immunology, 2007 (doi:10.1146/annurev.immunol.23.021704.115647): Reviews on Phosphatases.  Papers: Yamasaki, Journal of Biological Chemistry, 2001 (doi:10.1074/jbc.M105384200): GAB2 recruitment and activation. - In T cell lines: 21-1-8, Jurkat and 2B4.  Yamasaki, Mollecular And Cellular Biology, 2003 (doi:10.1128/MCB.23.7.2515): GAB2 interacts with GRAP2 and GRB2 for inhibiting TCR signals. - Jurkat T, Jurkat J.EcoR cells, LAT-deficient Jurkat cell line J.CaM2.5,
- LYP or PEP: symbol PTPN22; levels 0-1. HGNC:9652  Reviews: Pao, Annual Reviews Immunology, 2007 (doi:10.1146/annurev.immunol.23.021704.115647i): Reviews on Phosphatases.  Chakraborty and Weiss, Nature Immunology, 2014 (doi:10.1038/ni.2940): PTPN22 dephosphorylates LCK pTyr394.  Papers: Wu, The Journal Of Biological Chemistry, 2006 (doi:10.1074/jbc.M600498200): PTPN22(LYP) dephosphorylates and inhibits Lck, ZAP70,Vav, CD3e y TCRZ. - In Jurkat and 293T cells  Vang, Nature Chemical Biology, 2012 (doi:10.1038/nchembio.916.): LYP inhibits TCR signaling. - In Human primary CD4 T cells and Jurkat cells.
- A20: symbol TNFAIP3; levels 0-1. HGNC:11896  Reviews: Harhaj, Immunological Reviews, 2012 (DOI:10.1111/j.1600-065X.2012.01100.x): A20 is expressed at a basal value in T cells, It is further induced/activated by IKK-NF-kB activation.   Ma, Nature Reviews. Immunology, 2012 (DOI:10.1038/nri3313): A20 inhibits TCR-induced NF-kB activation.  Papers: Duwel, The Journal of Immunology, 2009 (DOI: 10.4049/jimmunol.0803313): A20 deubiquitinates Malt1 complex and inhibits IKK and NF-kB activity. - In Jurkat T cells and Human T cells.
- DUSP14, DUSP16: symbol DUSP; levels 0-1. HGNC:3071 HGNC:17909  Reviews: Patterson, Biochemical Journal, 2009 (doi:10.1042/BJ20082234): Review on DUSPS.  Papers: Kumabe, Microbiology and Immunology, 2010 (doi:10.1111/j.1348-0421.2009.00188.x): DUSP16 negatively regulates JNK. - In murine naive CD4 and CD8 T cells.
- CBP: symbol PAG1; levels 0-1. HGNC:30043  Reviews: Torgersen, The Journal of Biological Chemistry, 2001 (10.1074/jbc.C100014200): PAG regulates CSK during TCR signaling.  Davidson, Mollecular And Cellular Biology, 2003 (10.1128/MCB.23.6.2017): PAG interacts with Csk to inhibit Lck activation. TCR ligation induces the disociation of PAG-Csk interaction and promotes T cell activation.  Solheim, The Journal of Biological Chemistry, 2008 (10.1074/jbc.M705215200): PAG is phosphorylated by FYN which recruits CSK to the Immunological synapse.  Salmond, Immunological Reviews, 2009 (10.1111/j.1600-065X.2008.00745.x): LCK and FYN fu
- PPP3CA/B or CALNA: symbol PPP3C; levels 0-1. HGNC:9314 HGNC:9315  Reviews: Macián, Oncogene, 2001 (doi:10.1038/sj.onc.1204386): NFAT and AP-1 activation.   Hogan, Genes and Development, 2003 (doi:10.1101/gad.1102703.GENES): Calcineurin/NFAT pathway.  Macian, Nature Reviews. Immunology, (doi:10.1038/nri1632): Review on NFAT  Smith-Garvin, Annual Review of Immunology, 2009 (doi:10.1146/annurev.immunol.021908.132706): TCR signaling and activation.  Liu, Immunological Reviews, 2009 (doi:10.1111/j.1600-065X.2008.00756.x): Cabin1   Gachet, General physiology and biophysics, 2009 (PMID: 20093726): Calcineuron/NFAT signaling.
- ADAPT78 or calcipressin: symbol RCAN1; levels 0-1. HGNC:3040  Reviews: Macian, Nature Reviews. Immunology, (doi:10.1038/nri1632): Review on NFAT  Liu, Immunological Reviews, 2009 (doi:10.1111/j.1600-065X.2008.00756.x): Cabin1
- Calmodulin 1: symbol CALM1; levels 0-1. HGNC:1442  REviews: Macián, Oncogene, 2001 (doi:10.1038/sj.onc.1204386): NFAT and AP-1 activation.  Hogan, Genes and Development, 2003 (doi:10.1101/gad.1102703.GENES): Calcineurin/NFAT pathway.  Macian, Nature Reviews. Immunology, (doi:10.1038/nri1632): Review on NFAT  Racioppi, TRENDS in Immunology, 2008 (doi:10.1016/j.it.2008.08.005): CAMKIV  Smith-Garvin, Annual Review of Immunology, 2009 (doi:10.1146/annurev.immunol.021908.132706): TCR signaling and activation.  Gachet, General physiology and biophysics, 2009 (PMID: 20093726): Calcineuron/NFAT signaling.  Papers: Yu, The Journal of Immunol
- Camk2a/b or CAMKA/B: symbol Camk2; levels 0-1. HGNC:1460 HGNC:1461  Reviews: Domańska-Janik, Acta neurobiologiae experimentalis, 1996 (PMID: 8768309): Review in Protein Serine/threonine kinases.  Mayr, Nature Reviews. Molecular Cell Biology, 2001 (doi:10.1038/35085068): Review on CREB.   Smith-Garvin, Annual Review of Immunology, 2009 (doi:10.1146/annurev.immunol.021908.132706): TCR signaling and activation.
- CAM kinase IV: symbol Camk4; levels 0-1. HGNC:1464  Reviews: Mayr, Nature Reviews. Molecular Cell Biology, 2001 (doi:10.1038/35085068): Review on CREB.  Racioppi, TRENDS in Immunology, 2008 (doi:10.1016/j.it.2008.08.005): CAMKIV  Smith-Garvin, Annual Review of Immunology, 2009 (doi:10.1146/annurev.immunol.021908.132706): TCR signaling and activation.  Liu, Immunological Reviews, 2009 (doi:10.1111/j.1600-065X.2008.00756.x): Cabin1   Papers: Yu, The Journal of Immunology, 2001 (doi:10.4049/jimmunol.166.1.284): CREB activation by TCR/CD28 signals. - In EL4 T lymphoma cells.
- CARD11a: levels 0-1. Reviews: Schulze-Luehrmann, Immunity, 2006 (doi:10.1016/j.immuni.2006.10.010): TCR signaling to NFkB.  Smith-Garvin, Annual Review of Immunology, 2009 (doi:10.1146/annurev.immunol.021908.132706): TCR signaling and activation.  Riha, Self/nonself, 2010 (doi:10.4161/self.1.3.12968): CD28 co-signaling.  Blonska, Cell Research, 2011 (doi:10.1038/cr.2010.182): NFkB activation by CARMA.
- CARMA1: symbol CARD11; levels 0-1. HGNC:16393  Reviews: Schulze-Luehrmann, Immunity, 2006 (doi:10.1016/j.immuni.2006.10.010): TCR signaling to NFkB.  Smith-Garvin, Annual Review of Immunology, 2009 (doi:10.1146/annurev.immunol.021908.132706): TCR signaling and activation.  Riha, Self/nonself, 2010 (doi:10.4161/self.1.3.12968): CD28 co-signaling.  Blonska, Cell Research, 2011 (doi:10.1038/cr.2010.182):  NFkB activation by CARMA.
- Akap79: symbol Akap5; levels 0-1. HGNC:375  Reviews: Macian, Nature Reviews. Immunology, (doi:10.1038/nri1632): Review on NFAT
- BCL2L8: symbol BAD; levels 0-1. HGNC:936  Reviews: Vanhaesebroeck, the Biochemical Journal, 2000 (doi:10.1042/0264-6021:3460561): PI3K, PDK, and Akt activation.  Bauer, Molecular Immunology, 2002 (doi:10.1016/S0161-5890(02)00011-1): PKC and Akt are partners in TCR/CD28 signaling.  Isakov, Annual Reviews. Immunology, 2002 (doi:10.1146/annurev.immunol.20.120701.074321): Akt inhibits BAD and apoptosis.  Takada, Nature Reviews. Immunology, 2009 (doi:10.1038/nri2657): T cell homeostasis.  Riha, Self/nonself, 2010 (doi:10.4161/self.1.3.12968): CD28 co-signaling.  Hemmings, Cold Spring Harbor Perspectives in Biology, 2012 (doi:10.1
- CIPER: symbol Bcl10; levels 0-1. HGNC:989  Reviews: Schulze-Luehrmann, Immunity, 2006 (doi:10.1016/j.immuni.2006.10.010): TCR signaling to NFkB.  Smith-Garvin, Annual Review of Immunology, 2009 (doi:10.1146/annurev.immunol.021908.132706): TCR signaling and activation.  Riha, Self/nonself, 2010 (doi:10.4161/self.1.3.12968): CD28 co-signaling.  Blonska, Cell Research, 2011 (doi:10.1038/cr.2010.182):  NFkB activation by CARMA.  Papers:
- Ca: levels 0-1. Reviews: Macián, Oncogene, 2001 (doi:10.1038/sj.onc.1204386): NFAT and AP-1 activation.  Hogan, Genes and Development, 2003 (doi:10.1101/gad.1102703.GENES): Calcineurin/NFAT pathway.  Racioppi, TRENDS in Immunology, 2008 (doi:10.1016/j.it.2008.08.005): CAMKIV  Smith-Garvin, Annual Review of Immunology, 2009 (doi:10.1146/annurev.immunol.021908.132706): TCR signaling and activation.  Brownlie, Nature Reviews. Immunology, 2013 (doi:10.1038/nri3403): Review on TCR signaling.  Papers: Yu, The Journal of Immunology, 2001 (doi:10.4049/jimmunol.166.1.284): CREB activation by TCR/CD28 signals. - In EL4
- Cabin1: levels 0-1. HGNC:24187  Reviews: Liu, Immunological Reviews, 2009 (doi:10.1111/j.1600-065X.2008.00756.x): Cabin1
- Phosphorylated RAC1: symbol RAC1p1; levels 0-1. Reviews: Tybulewicz, Current Opinion in Immunology, 2005 (doi:10.1016/j.coi.2005.04.003): Review on VAV proteins.   Smith-Garvin, Annual Review of Immunology, 2009 (doi:10.1146/annurev.immunol.021908.132706): TCR signaling and activation.  Gu, Immunological Reviews, 2009 (doi:10.1111/j.1600-065X.2008.00751.x): Review on Abl.  Brownlie, Nature Reviews. Immunology, 2013 (doi:10.1038/nri3403): Review on TCR signaling.  Matalon, Immunological Reviews, 2013 (doi:10.1111/imr.12112): Actin remodeling  Papers: Kaga, Journal of Immunology, 1998: Rac1 in the rearrangement of Cytoskeleton. - In mouse T c
- Phosphorylated RAC1: symbol RAC1p2; levels 0-1. Reviews: Brownlie, Nature Reviews. Immunology, 2013 (doi:10.1038/nri3403): Review on TCR signaling.  Smith-Garvin, Annual Review of Immunology, 2009 (doi:10.1146/annurev.immunol.021908.132706): TCR signaling and activation.  Papers: Tartare-Deckert, Journal of Biological Chemistry, 2001 (doi:10.1074/jbc.M010588200): Vav2 and Vav1 activate c-Fos Serum Response Element. - In Simian virus 40 T antigen-transfected human leukemic Jurkat T cells (Jurkat-TAg) and Jurkat clone JE6.1.  Charvet, The Journal of Biological Chemistry, 2002 (doi:10.1074/jbc.M111627200): VAV1 and VAV2 mediate SRF activation
- p21-RAC1 or TC25: symbol RAC1; levels 0-1. HGNC:9801  Reviews: Smith-Garvin, Annual Review of Immunology, 2009 (doi:10.1146/annurev.immunol.021908.132706): TCR signaling and activation.  Brownlie, Nature Reviews. Immunology, 2013 (doi:10.1038/nri3403): Review on TCR signaling.  Papers: Kaga, Journal of Immunology, 1998 (PMID:9551951): Rac1 in the rearrangement of Cytoskeleton. - In mouse T cell line EL4.  Salojin, Journal of Immunology, 1999 (PMID: 10395678): TCR and CD28 are coupled through Zap70 to the activation of Vav-Rac1-p38 pathway.  - In Lck-negative JCaM1.6 cells, the human Jurkat cell line E6.1, P116 ZAP-70-deficient cell lin
- RAF1: levels 0-1. HGNC:9829  Reviews: Smith-Garvin, Annual Review of Immunology, 2009 (doi:10.1146/annurev.immunol.021908.132706): TCR signaling and activation.  Kannan, The International Journal of Biochemistry and Cell Biology, 2012 (doi:10.1016/j.biocel.2012.08.023): TCR signaling review.  Papers: Reynolds, The Journal of Biological chemistry, 2004 (doi:10.1074/jbc.M400257200): Vav1 functions in TCR signaling. - In mouse thymocites
- p21Ras: symbol HRAS; levels 0-1. HGNC:5173  Reviews: Saibil, Current Opinion in Immunology, 2007 (doi:10.1016/j.coi.2007.08.005): Anergy and Cell Cycle.  Smith-Garvin, Annual Review of Immunology, 2009 (doi:10.1146/annurev.immunol.021908.132706): TCR signaling and activation.  Stone, Genes and Cancer, 2011 (doi:10.1177/1947601911408082): RASGRP1 activation.  Kannan, The International Journal of Biochemistry and Cell Biology, 2012 (doi:10.1016/j.biocel.2012.08.023): TCR signaling review.  Bartelt, Wiley interdisciplinary reviews. Systems biology and medicine, 2013 (doi:10.1002/wsbm.1194): LAT integrate signals from TCR.  Jun,
- RASGRP: symbol RASGRP1; levels 0-1. HGNC:9878  Reviews: Ebinu. Science, 1998 (doi:10.1126/science.280.5366.1082): RASGRP1 activation.  Stone, Genes and Cancer, 2011 (doi:10.1177/1947601911408082): RASGRP1 activation.  Smith-Garvin, Annual Review of Immunology, 2009 (doi:10.1146/annurev.immunol.021908.132706): TCR signaling and activation.  Kannan, The International Journal of Biochemistry and Cell Biology, 2012 (10.1016/j.biocel.2012.08.023): TCR signaling review.  Bartelt, Wiley interdisciplinary reviews. Systems biology and medicine, 2013 (doi:10.1002/wsbm.1194): LAT integrate signals from TCR.  Jun, Frontiers in Immunology, 2

This is TCR_17Jul2018_Annotated (GINsim logical model, repository sybila/biodivine-boolean-models). (part 2 of 3)